Reaction: NADH + H(+) + (R)-lactaldehyde = (S)-propane-1,2-diol + NAD(+)
Mass and charge balanced.
Compounds:
- NADH (MNXM10; chebi:57945), C21H27N7O14P2, charge -2, SMILES NC(=O)C1=CN([C@@H]2O[C@H](COP(=O)([O-])OP(=O)([O-])OC[C@H]3O[C@@H](N4C=NC5=C4N=CN=C5N)[C@H](O)[C@@H]3O)[C@@H](O)[C@H]2O)C=CC1
- H(+) (MNXM1; mnx:PROTON), H, charge 1, SMILES [H+]
- (R)-lactaldehyde (MNXM909; chebi:17167), C3H6O2, charge 0, SMILES C[C@@H](O)C=O
- (S)-propane-1,2-diol (MNXM1255; chebi:29002), C3H8O2, charge 0, SMILES C[C@H](O)CO
- NAD(+) (MNXM8; chebi:57540), C21H26N7O14P2, charge -1, SMILES NC(=O)C1=CC=C[N+]([C@@H]2O[C@H](COP(=O)([O-])OP(=O)([O-])OC[C@H]3O[C@@H](N4C=NC5=C4N=CN=C5N)[C@H](O)[C@@H]3O)[C@@H](O)[C@H]2O)=C1

The same reaction in each source database:
- ModelSEED: NAD + (S)-Propane-1,2-diol = NADH + H+ + D-Lactaldehyde

Names: alcohol dehydrogenase [NAD(P)+]; ALCOHOL-DEHYDROGENASE-NADP+-RXN.c.metaexp.CPD-358_NAD_NADH_PROPANE-1-2-DIOL; alcohol dehydrogenase [NAD(P)]; alcohol:NAD(P)+ oxidoreductase; aldehyde reductase (NADPH/NADH); retinal reductase; alcohol dehydrogenase [NAD(P)(+)]
EC numbers: 1.1.1.71 (alcohol dehydrogenase [NAD(P)(+)])
Source identifiers: ModelSEED rxn36053
MetaNetX MNXR181388
